Organism: Homo sapiens

Regulation collected from pathway and interaction resources:
EGFR (Epidermal growth factor receptor) activates [this gene product] [HPRD, HPRD-phos, MPPI, PhosphoPoint, PhosphoSite, SIGNOR, iPTMnet; PMID 9658162]
Phosphorylation at Tyr37 by EGFR [HPRD, KEA, SIGNOR; PMID 9658162]
Binding partners, no direction known: ITSN1 [HPRD, SPIKE; PMID 10777571, 16713569]; SCAMP2 [BioGRID, HINT, HPRD, SPIKE; PMID 9224770, 35271311, 16713569]; SNAP23 [HPRD, SPIKE; PMID 12124380, 16713569]; SYNRG [HPRD, Lit-BM-17, SPIKE; PMID 10777571, 16713569]; TP53 [HPRD, SPIKE; PMID 16713569]; UBE3A [HPRD, SPIKE; PMID 16713569]

Intercellular roles and location: intracellular, transmembrane
NetPath pathways: Fibroblast growth factor-1 (FGF1)

Target: SCAMP1
Identifier: O15126
Protein name: Secretory carrier-associated membrane protein 1